MNXR130039: aldose reductase

Reaction: NADH (MNXM10) + 4-fluorobenzaldehyde + H(+) (MNXM1) = p-Fluorobenzyl alcohol (MNXM163879) + NAD(+) (MNXM8)
Mass and charge balanced.
Compounds:
- NADH (MNXM10; chebi:57945), C21H27N7O14P2, charge -2, SMILES NC(=O)C1=CN([C@@H]2O[C@H](COP(=O)([O-])OP(=O)([O-])OC[C@H]3O[C@@H](N4C=NC5=C4N=CN=C5N)[C@H](O)[C@@H]3O)[C@@H](O)[C@H]2O)C=CC1
- 4-fluorobenzaldehyde (named as in the source reaction)
- H(+) (MNXM1; mnx:PROTON), H, charge 1, SMILES [H+]
- p-Fluorobenzyl alcohol (MNXM163879; sabiorkM:25134), C7H7FO, charge 0, SMILES OCC1=CC=C(F)C=C1
- NAD(+) (MNXM8; chebi:57540), C21H26N7O14P2, charge -1, SMILES NC(=O)C1=CC=C[N+]([C@@H]2O[C@H](COP(=O)([O-])OP(=O)([O-])OC[C@H]3O[C@@H](N4C=NC5=C4N=CN=C5N)[C@H](O)[C@@H]3O)[C@@H](O)[C@H]2O)=C1
EC numbers: 1.1.1.21 (aldose reductase)

The same reaction in each source database:
- SABIO-RK 10783: NADH + H+ + 4-Fluorobenzaldehyde = NAD+ + p-Fluorobenzyl alcohol
